A compound

## Properties
  Formula: C7H11NO4
  Exact mass: 173.0688
  Mol weight: 173.17

## Reactions
  N-Acetylornithine + 2-Oxoglutarate <=> this compound + L-Glutamate (R02283, EC 2.6.1.11)
  this compound + Orthophosphate + NADP+ <=> N-Acetyl-L-glutamate 5-phosphate + NADPH + H+ (R03443, EC 1.2.1.38)
  Acetyl-CoA + L-Glutamate 5-semialdehyde <=> CoA + this compound (R12085, EC 2.3.1.271)

## Pathways
  Arginine biosynthesis (map00220)
  Arginine and proline metabolism (map00330)
  Metabolic pathways (map01100)
  Biosynthesis of secondary metabolites (map01110)
  2-Oxocarboxylic acid metabolism (map01210)
  Biosynthesis of amino acids (map01230)

## Modules
  Ornithine biosynthesis, glutamate => ornithine (M00028)
  Arginine biosynthesis, glutamate => acetylcitrulline => arginine (M00845)

Name of this compound: N-Acetyl-L-glutamate 5-semialdehyde
KEGG compound C01250
Also called: 2-Acetamido-5-oxopentanoate

## Cross-references
  PubChem: 4470
  ChEBI: 16319 29123
  J-GLOBAL: J37.498I
